Reaction class: C1b-C1c:*-C6a:C1b+C5a-C1b+C1c; C5a-C1c:*-*:C1b+C6a+O5a-C1c+C6a+O1a
KEGG reaction class RC00114 (atom-type changes at the reaction centre, the different atoms and the matched atoms)

[Substrate-product pairs]
* 3-(3'-Methylthio)propylmalic acid / 2-Oxo-6-methylthiohexanoic acid
* 2-Oxo-4-phenylbutyric acid / 3-Benzylmalic acid
* 3-(6'-Methylthio)hexylmalic acid / 2-Oxo-9-methylthiononanoic acid
* 2-Oxoadipate / Homoisocitrate
* 3-(4'-Methylthio)butylmalic acid / 2-Oxo-7-methylthioheptanoic acid
* 2-Oxopimelate / (-)-threo-Iso(homo)2-citrate
* 2-Oxo-5-methylthiopentanoic acid / 3-(2'-Methylthio)ethylmalic acid
* 3-(7'-Methylthio)heptylmalic acid / 2-Oxo-10-methylthiodecanoic acid
* 3-(5'-Methylthio)pentylmalic acid / 2-Oxo-8-methylthiooctanoic acid
* Deamino-alpha-keto-demethylphosphinothricin / 3-Phosphinomethylmalate
* 2-Oxosuberate / (-)-threo-Iso(homo)3-citrate
* 2-Oxoglutarate / Isocitrate

[Reactions]
* 3-(3'-Methylthio)propylmalic acid + NAD+ <=> 2-Oxo-6-methylthiohexanoic acid + CO2 + NADH + H+ (R08625)
* 3-Benzylmalic acid + NAD+ <=> 2-Oxo-4-phenylbutyric acid + CO2 + NADH + H+ (R10502)
* 3-(6'-Methylthio)hexylmalic acid + NAD+ <=> 2-Oxo-9-methylthiononanoic acid + CO2 + NADH + H+ (R08642)
* Homoisocitrate + NAD+ <=> 2-Oxoadipate + CO2 + NADH + H+ (R01934)
* 3-(4'-Methylthio)butylmalic acid + NAD+ <=> 2-Oxo-7-methylthioheptanoic acid + CO2 + NADH + H+ (R08629)
* (-)-threo-Iso(homo)2-citrate + NAD+ <=> 2-Oxopimelate + CO2 + NADH + H+ (R08214)
* 3-(2'-Methylthio)ethylmalic acid + NAD+ <=> 2-Oxo-5-methylthiopentanoic acid + CO2 + NADH + H+ (R08621)
* 3-(7'-Methylthio)heptylmalic acid + NAD+ <=> 2-Oxo-10-methylthiodecanoic acid + CO2 + NADH + H+ (R08646)
* 3-(5'-Methylthio)pentylmalic acid + NAD+ <=> 2-Oxo-8-methylthiooctanoic acid + CO2 + NADH + H+ (R08636)
* 3-Phosphinomethylmalate <=> Deamino-alpha-keto-demethylphosphinothricin (R08888)
* (-)-threo-Iso(homo)3-citrate + NAD+ <=> 2-Oxosuberate + CO2 + NADH + H+ (R08215)
* Isocitrate + NADP+ <=> 2-Oxoglutarate + CO2 + NADPH + H+ (R00267)
* Isocitrate + NAD+ <=> 2-Oxoglutarate + CO2 + NADH + H+ (R00709)

[Pathways]
* Citrate cycle (TCA cycle) (rn00020)
* Lysine biosynthesis (rn00300)
* Phenylalanine, tyrosine and tryptophan biosynthesis (rn00400)
* Phosphonate and phosphinate metabolism (rn00440)
* Methane metabolism (rn00680)
* Other carbon fixation pathways (rn00720)
* Glucosinolate biosynthesis (rn00966)
* Metabolic pathways (rn01100)
* Biosynthesis of secondary metabolites (rn01110)
* Microbial metabolism in diverse environments (rn01120)
* Carbon metabolism (rn01200)
* 2-Oxocarboxylic acid metabolism (rn01210)
* Biosynthesis of amino acids (rn01230)
* Biosynthesis of cofactors (rn01240)

[Orthologs]
* isocitrate dehydrogenase (NAD+) [EC:1.1.1.41] (K00030)
* isocitrate dehydrogenase [EC:1.1.1.42] (K00031)
* homoisocitrate dehydrogenase [EC:1.1.1.87] (K05824)
* methanogen homoisocitrate dehydrogenase [EC:1.1.1.87 1.1.1.-] (K10978)
* 3-benzylmalate dehydrogenase [EC:1.1.1.-] (K17750)
* isocitrate--homoisocitrate dehydrogenase [EC:1.1.1.286] (K17753)
* 3-isopropylmalate/methylthioalkylmalate dehydrogenase [EC:1.1.1.85 1.1.1.-] (K21360)
